Possible Homo sapiens genes, matched automatically to the figure's text: HGF, EGFR, PDK1, MTOR
Possible Mus musculus genes, matched automatically to the figure's text: ras, Hgf, Egfr, Pdk1, Mtor

Caption: Targeted therapy and oncogenic pathways in gastric cancer. Activation of ERK-AMP KINASE: ligand binding to a growth factor receptor activates the small GTP-binding RAS protein, which interacts with RAF protein kinase. RAF phosphorylates and activates MEK (MAP kinase or ERK kinase), which then activates ERK (extracellular signal-regulated kinase) by phosphorylation of tyrosine and threonine residues. Activated ERK translocates into the nucleus where it phosphorylates the Elk-1 transcription. PI3K/AKT/MTOR Pathway: PI3K/AKT/MTOR signaling constitutes an important pathway that consists of two steps: phosphatidylinositol 3-kinase (PI3K) and its downstream molecule serine/threonine protein kinase B (PKB; also known as AKT). The PI3/AKT/mTOR pathway is stimulated by RTK and cytokine receptor activation. Tyrosine residues are then phosphorylated and provide anchor sites for PI3K translocation to the membrane, thus participating in the transduction of various extracellular matrix molecules and cytokines, including mTOR, a serine/threonine protein kinase and a member of the PI3K-associated kinase protein family.
Paper: Molecularly Targeted Therapies for Gastric Cancer. State of the Art. Rossella Reddavid, et al. Cancers (Basel). 2021 Aug;13(16):4094. PMC8392056, F1
Pathway figure: Molecularly Targeted Therapies for Gastric Cancer. State of the Art
